N-acetylneuraminate metabolism in Cricetulus griseus (Chinese hamster) (Cricetulus barabensis griseus)

Class: Amino-sugar metabolism

Member: Cytidine monophosphate-N-acetylneuraminic acid hydroxylase, gene CMAH, UniProt Q9WV23, EC 1.14.18.2
  CMP-N-acetyl-beta-neuraminate + 2 Fe(II)-[cytochrome b5] + O2 + 2 H(+) = CMP-N-glycoloyl-beta-neuraminate + 2 Fe(III)-[cytochrome b5] + H2O [RHEA:16145] PMID:12880951
  Cofactors: [2Fe-2S] cluster
  Location: Cytoplasm
  Function: Sialic acids are components of carbohydrate chains of glycoconjugates and are involved in cell-cell recognition and cell-pathogen interactions. Catalyzes the conversion of CMP-N-acetylneuraminic acid (CMP-Neu5Ac) into its hydroxylated derivative CMP-N-glycolylneuraminic acid (CMP-Neu5Gc), a sialic acid abundantly expressed at the surface of many cells.
